Source: MetaCyc pathway diagram

Processes:
1. S-methyl-5'-thioadenosine + H2O => adenine + MTR
   catalysed by: MtnN; Pfs; MTA nucleosidase (inhibited by (S)-9-(2,3-dihydroxypropyl)-adenine, EHNA, adenine, adenosine 5'-carboxamide, 3-deazaadenine, decoyinine, sinefungin); Mtn (inhibited by 5'-(p-nitrophenyl)thioadenosine, SAH, 5'-n-propylthioadenosine); MqnB (inhibited by formycin A, tris)

Pathway name: S-methyl-5'-thioadenosine degradation IV

Identifier: PWY0-1391
